Regulon: CtsR regulon
Organism: Bacillus halodurans C-125
Source: RegPrecise 3
Regulator type: Transcription factor
Regulation mode: repressor
Size: 9 genes in 4 operons
Method: comparative genomics reconstruction; positions are relative to the first gene's start codon
Biological process: Heat shock response
Effector: Heat shock
Regulator family: CtsR
Regulator locus tag: BH0100
Regulog: CtsR - Bacillales

Regulated operons:
- ctsR-mcsA-mcsB-clpC-radA-yacK. Site: GGTCAAA-(3)-AGTCAAA at -86 (score 8.4). Genes: ctsR (BH0100): Transcriptional repressor of class III stress genes, CtdR fsmily; mcsA (BH0101): Modulator of heat shock repressor CtsR, McsA; mcsB (BH0102): Tyrosine kinase McSB, modulator of heat shock repressor CtsR; clpC (BH0103): class III stress response-related ATPase, AAA+ superfamily; radA (BH0104): DNA repair protein RadA; yacK (BH0105): DNA integrity scanning protein DisA.
- clpP. Site: TTTGACC-(3)-TTTGACC at -93 (score -0.1). Genes: clpP (BH3564): ATP-dependent Clp protease proteolytic subunit (EC 3.4.21.92).
- clpE. Site: AGTCAAA-(3)-AGTCAAA at -86 (score 8.5). Genes: clpE (BH2179): ATP-dependent Clp protease (class III stress gene).
- sspI. Site: TTTTCCA-(3)-TTTGACT at -165 (score 0.3). Genes: sspI (BH3113): Small acid-soluble spore protein SspI.
